VEGFA, KRAS, and NFE2L2 Oncogenes by MicroRNAs in Head and Neck Cancer
Regulation of VEGFA, KRAS, and NFE2L2 Oncogenes by MicroRNAs in Head and Neck Cancer. Caroline Izak Cuzziol, et al. Int J Mol Sci. 2022 Jul;23(13):7483. PMC9267745, F6

Pathways of action of the VEGFA, KRAS, and NFE2L2 genes. VEGFA binds to its membrane receptor VEGFR2 leading to activation of the signaling cascade RAS/RAF. NFE2L2 is regulated by the KEAP1 protein which, when inhibited, increases the levels of NEF2L2 that is released into the cell nucleus. The MAPK pathway is also related to the VEGF, KRAS and NFE2L2 pathway. Adapted: Cuzziol et al., 2020 [].

Text mining of the figure suggests these Homo sapiens genes: MTOR, VEGFA, NFE2L2
